SynGO synapse annotation of Sumo2
Organism: Mus musculus
Type: Gene Ontology causal activity model
Rationale: An HA-SUMO2 knock-in mouse model was used to assess the synaptic localisation of SUMO2. SUMO2 was detected via the HA antibody and WT animals were used as negative control for each experiments (immunofluorescence, western blot). SUMO2 localises at both the pre and post-synaptic compartments. "Quantitative analyses of anti-HA immunosignals confirmed a partial co-localization of Sumo2 with pre- and post-synaptic markers at excitatory and inhibitory synapses (Figure 3, Figure 4A, 3B, and and4A-4C).4A-4C)." SUMO2 is ubiquitin-like modifier that covalently modifies lysine residues of target proteins.. Experimental description: anti-HA antibody was used as a HA_SUMO2 knock-in mouse line was studied anti-SUMO2 antibody are bad and cannot distinguish between SUMO2 and another paralogue, SUMO3, which is almost identical.

Annotated activities:
1. activity of Sumo2 [PMID 37009224]
   occurs in: presynapse (part of hippocampal mossy fiber to CA3 synapse) [PMID 37009224]
2. activity of Sumo2 [PMID 37009224]
   occurs in: presynapse (part of GABA-ergic synapse (part of hippocampal formation)) [PMID 37009224]

Gene products: Sumo2